(Z,S)-cinerolone (cpd38491) in ModelSEED biochemistry

formula C10H14O2, charge 0; SMILES C/C=C\CC1=C(C)[C@@H](O)CC1=O; InChIKey YLKLJBPHNWWPSF-TYRPZCRBSA-N

Synonyms: (4S)-2-(2'-cis-butenyl)-3-methyl-4-hydroxy-2-cyclopenten-1-one; (4S)-2-[(2Z)-but-2-en-1-yl]-4-hydroxy-3-methylcyclopent-2-en-1-one; (4S)-cis-cinerolone; 2-(2Z)-2-buten-1-yl-4-hydroxy-3-methyl-2-cyclopenten-1-one; Z-cinerolone; cinerolon; cis-cinerolone

ChEBI 143952

Consumed in:
- (1R,3R)-chrysanthemoyl CoA + (Z,S)-cinerolone <=> CoA + Cinerin I (rxn54925)
- (Z,S)-cinerolone + (1R,3R)-pyrethroyl-CoA <=> CoA + Cinerin II (rxn54927)